C1d-C5a:C1b-*:C1b+C8y+O1a-C1b+C8y+O5a
KEGG reaction class RC02938 (atom-type changes at the reaction centre, the different atoms and the matched atoms)

Substrate-product pairs:
2,3-Bis(4-hydroxyphenyl)-1,2-propanediol / 4-Hydroxyphenacyl alcohol

Reactions:
2,3-Bis(4-hydroxyphenyl)-1,2-propanediol <=> 4-Hydroxyphenacyl alcohol + 4-Hydroxybenzoate (R06889)

Pathways:
Bisphenol degradation (rn00363)
Microbial metabolism in diverse environments (rn01120)
